A lipid-related gene of Macaca mulatta (LIPID MAPS Proteome Database).

Similarity: Belongs to the acyl-CoA oxidase family.
KEGG pathways: Biosynthesis of unsaturated fatty acids; Fatty acid degradation; Fatty acid metabolism; Metabolic pathways; PPAR signaling pathway; Peroxisome; alpha-Linolenic acid metabolism; beta-Oxidation; cAMP signaling pathway
GO function: acyl-CoA dehydrogenase activity (IEA); acyl-CoA oxidase activity (IEA); flavin adenine dinucleotide binding (IEA)
GO process: fatty acid beta-oxidation (IEA)
GO component: peroxisome (IEA)
Domains: Acyl-CoA dehydrogenase/oxidase C-terminal; Acyl-CoA dehydrogenase/oxidase, N-terminal; Acyl-CoA dehydrogenase/oxidase, N-terminal and middle domain; Acyl-CoA oxidase; Acyl-CoA oxidase, C-terminal; Acyl-CoA oxidase/dehydrogenase, central domain; Acyl-coenzyme A oxidase, N-terminal

The entry described above is ACOX1, acyl-CoA oxidase 1, palmitoyl (Macaca mulatta).